MNXR129602: aryl-alcohol oxidase

Reaction: PR01 (MNXM163875) + O2 (MNXM735438) = 4-Chlorobenzaldehyde (MNXM6874) + H2O2 (MNXM732620)
Mass and charge balanced.
Compounds:
- PR01 (MNXM163875; envipathM:d817c31c-d879-44c8-913d-2963d42f8203/compound/6acd477f-e2ac-493d-a660-2ee33e796fbe), C7H7ClO, charge 0, SMILES OCC1=CC=C(Cl)C=C1
- O2 (MNXM735438; chebi:15379), O2, charge 0, SMILES O=O
- 4-Chlorobenzaldehyde (MNXM6874; keggC:C06648), C7H5ClO, charge 0, SMILES O=CC1=CC=C(Cl)C=C1
- H2O2 (MNXM732620; chebi:16240), H2O2, charge 0, SMILES [H]OO[H]
EC numbers: 1.1.3.7 (aryl-alcohol oxidase)

The same reaction in each source database:
- SABIO-RK 10307: O2 + p-Chlorobenzyl alcohol = H2O2 + 4-Chlorobenzaldehyde
